Type: protein
Organism: Homo sapiens

Targets:
1. [this protein] up-regulates the quantity of leukotriene C4(2-) (small molecule) by chemical modification. PMID 27365393
2. [this protein] down-regulates the quantity of glutathionate(1-) (small molecule) by chemical modification. PMID 27365393
3. [this protein] down-regulates the quantity of leukotriene A4(1-) (small molecule) by chemical modification. PMID 27365393

Regulator: LTC4S
Identifier: Q16873
Protein name: Leukotriene C4 synthase